# hypothetical protein (PA0670)

Organism: Pseudomonas aeruginosa PAO1
Location: Cytoplasmic
General function: DNA repair
Specific function: damaged DNA binding, DNA-directed DNA polymerase activity